EC 2.8.3.20: succinyl-CoA-D-citramalate CoA-transferase (BRENDA)
KEGG pathways: C5-Branched dibasic acid metabolism
MetaCyc pathways: itaconate degradation

Friedmann, S.; Alber, B.E.; Fuchs, G. Properties of succinyl-coenzyme A:D-citramalate coenzyme A transferase and its role in the autotrophic 3-hydroxypropionate cycle of Chloroflexus aurantiacus (2006), J. Bacteriol., 188, 6460-6468.
Organisms: Chloroflexus aurantiacus, Chloroflexus aurantiacus DSM 636, Chloroflexus aurantiacus OK-70-fl / DSM 636
Reaction and mechanism: succinyl-CoA + (R)-citramalate = succinate + (R)-citramalyl-CoA ((1)) [Chloroflexus aurantiacus]; succinyl-CoA + (R)-malate = succinate + (R)-malyl-CoA ((2)) [Chloroflexus aurantiacus]
Natural substrates and products: succinyl-CoA + (R)-citramalate -> succinate + (R)-citramalyl-CoA (the enzyme catalyzes a steps in the glyoxylate assimilation route) [Chloroflexus aurantiacus, Chloroflexus aurantiacus DSM 636, Chloroflexus aurantiacus OK-70-fl / DSM 636]
Substrates and products: succinyl-CoA + (R)-citramalate -> succinate + (R)-citramalyl-CoA [Chloroflexus aurantiacus, Chloroflexus aurantiacus DSM 636, Chloroflexus aurantiacus OK-70-fl / DSM 636]; succinyl-CoA + (R)-malate -> succinate + (R)-malyl-CoA (88% compared to the activity with (R)-citramalate) [Chloroflexus aurantiacus, Chloroflexus aurantiacus DSM 636, Chloroflexus aurantiacus OK-70-fl / DSM 636]; succinyl-CoA + itaconate -> succinate + ? (80% compared to the activity with (R)-citramalate) [Chloroflexus aurantiacus, Chloroflexus aurantiacus DSM 636, Chloroflexus aurantiacus OK-70-fl / DSM 636]
Metals and ions: activity is not dependent on Mg2+ [Chloroflexus aurantiacus]
KM: 0.08 mM for succinyl-CoA (55°C, pH and temperature not specified in the publication) [Chloroflexus aurantiacus]; 2.2 mM for (R)-citramalate (55°C, pH and temperature not specified in the publication) [Chloroflexus aurantiacus]
kcat: 13 s-1 for succinyl-CoA (55°C, pH and temperature not specified in the publication) [Chloroflexus aurantiacus]; 13 s-1 for (R)-citramalate (55°C, pH and temperature not specified in the publication) [Chloroflexus aurantiacus]
Specific activity: 17.5 µmol/min/mg (55°C, pH and temperature not specified in the publication) [Chloroflexus aurantiacus]
Function: physiological function (the enzyme catalyzes a steps in the glyoxylate assimilation route) [Chloroflexus aurantiacus]
Expression: up-regulated (upregulated under autotrophic conditions) [Chloroflexus aurantiacus]
Subunits: homodimer (2 * 44000, SDS-PAGE) [Chloroflexus aurantiacus]
Molecular weight: 44000 Da (2 * 44000, SDS-PAGE) [Chloroflexus aurantiacus]; 90000 Da (gel filtration) [Chloroflexus aurantiacus]
pH optimum: 6.5 (at 55°C) [Chloroflexus aurantiacus]
Temperature optimum: 55 °C [Chloroflexus aurantiacus]
Thermal stability: 55 °C (stable) [Chloroflexus aurantiacus]
Storage: 4°C, pH 7, 1 week, in the presence of 100 mM KCl, without significant loss of activity [Chloroflexus aurantiacus]; frozen for months in the presence of 10% glycerol (v/v), without significant loss of activity [Chloroflexus aurantiacus]
Cloning: heterologously expressed in Escherichia coli [Chloroflexus aurantiacus]
Purification: partial [Chloroflexus aurantiacus]
Names used: SCT [Chloroflexus aurantiacus]